MNXR120496: reaction in the MetaNetX namespace

Reaction: NADH (MNXM10) + a (2R)-2-hydroxy-3-oxopropanoyl-[acp] (MNXM164416) + H(+) (MNXM1) = a D-glyceryl-[acp] (MNXM164453) + NAD(+) (MNXM8)
Mass and charge balanced.
EC numbers: 1.1.1

The same reaction in each source database:
- MetaCyc RXN-16915: a D-glyceryl-[acp] + NAD+ => a (2R)-2-hydroxy-3-oxopropanoyl-[acp] + NADH + H+
- ModelSEED rxn45307: NAD + D-Glyceryl-ACP = NADH + H+ + 2-hydroxy-3-oxopropanoyl-ACP
